Kulyashov2020 - Genome-Scale Metabolic Model for Geobacillus icigianus (BioModels BIOMD0000001091): Reactions with no subsystem (part 1 of 4)
Organism: Geobacillus icigianus
509 reactions and 529 genes.

- N-Acyl-L-aspartate + H2O <=> L-Aspartate + Carboxylic acid in the cytosol. N-Acyl-L-aspartate amidohydrolase (EC 3.5.1.15), encoded by EP10_11070.
- gly-asp-L + H2O <=> L-Aspartate + Glycine in the cytosol. RXN0-6987.c (EC 3.4.13.18), encoded by (EP10_11005 and EP10_11655 and KFX32829.1 and KFX32710.1) or EP10_06835.
- ala-L-asp-L + H2O <=> L-Alanine + L-Aspartate in the cytosol. RXN0-6975.c (EC 3.4.13.18), encoded by (EP10_11005 and EP10_11655 and KFX32829.1 and KFX32710.1) or EP10_06835.
- L-alanylglycine + H2O <=> L-Alanine + Glycine in the cytosol. RXN0-6977.c (EC 3.4.13.18), encoded by (EP10_11005 and EP10_11655 and KFX32829.1 and KFX32710.1) or EP10_06835.
- ala-L-Thr-L + H2O <=> L-Alanine + L-Threonine in the cytosol. methionyl aminopeptidase, encoded by (EP10_11655 and EP10_11005 and KFX32710.1 and KFX32829.1) or EP10_06835.
- Ala-Gln + H2O <=> L-Alanine + L-Glutamine in the cytosol. RXN0-6976.c (EC 3.4.13.18), encoded by (KFX32710.1 and EP10_11655 and EP10_11005 and KFX32829.1) or EP10_06835.
- ala-L-glu-L + H2O <=> L-Alanine + L-Glutamate in the cytosol. methionyl aminopeptidase, encoded by (EP10_11005 and EP10_11655 and KFX32829.1 and KFX32710.1) or EP10_06835.
- Ala-His + H2O <=> L-Alanine + L-Histidine in the cytosol. RXN0-6978.c (EC 3.4.13.18), encoded by (EP10_11005 and EP10_11655 and KFX32829.1 and KFX32710.1) or EP10_06835.
- met-L-ala-L + H2O + H+ <=> L-Alanine + L-Methionine in the cytosol. methionyl aminopeptidase, encoded by (KFX32710.1 and EP10_11655 and EP10_11005 and KFX32829.1) or EP10_06835.
- 0.00793966 10-Formyltetrahydrofolate + 0.00793966 2-Demethylmenaquinone 8 + 0.00793966 5-Methyltetrahydrofolate + 0.00793966 ACP + 0.00793966 Calomide + 0.267561 L-Alanine + 0.00793966 S-Adenosyl-L-methionine + 0.193398 L-Arginine + 0.148326 L-Asparagine + 0.148326 L-Aspartate + 41.2914 ATP + 0.00793966 Ca2+ + 0.00793966 Cl- + 0.00793966 CoA + 0.00793966 Co2+ + 0.00180606 Peptidoglycan polymer (n subunits) + 0.00180606 glycerol teichoic acid (n=45), linked, unsubstituted + 0.00180606 glycerol teichoic acid (n=45), linked, D-ala substituted + 0.00180606 glycerol teichoic acid (n=45), linked, glucose substituted + 0.00858713 Diisoheptadecanoylphosphatidylethanolamine + 0.00858713 Dianteisoheptadecanoylphosphatidylethanolamine + 0.00858713 Diisoheptadecanoylphosphatidylglycerol + 0.00858713 Dianteisoheptadecanoylphosphatidylglycerol + 0.00180606 Stearoyllipoteichoic acid (n=24), linked, unsubstituted + 0.00180606 Isoheptadecanoyllipoteichoic acid (n=24), linked, unsubstituted + 0.00180606 Anteisoheptadecanoyllipoteichoic acid (n=24), linked, unsubstituted + 0.00180606 Stearoyllipoteichoic acid (n=24), linked, glucose substituted + 0.00180606 Isoheptadecanoyllipoteichoic acid (n=24), linked, glucose substituted + 0.00180606 Anteisoheptadecanoyllipoteichoic acid (n=24), linked, glucose substituted + 0.00180606 Stearoyllipoteichoic acid (n=24), linked, N-acetyl-D-glucosamine + 0.00180606 Isoheptadecanoyllipoteichoic acid (n=24), linked, N-acetyl-D-glucosamine + 0.00180606 Anteisoheptadecanoyllipoteichoic acid (n=24), linked, N-acetyl-D-glucosamine + 0.00180606 Stearoyllipoteichoic acid (n=24), linked, D-alanine substituted + 0.00180606 Isoheptadecanoyllipoteichoic acid (n=24), linked, D-alanine substituted + 0.00180606 Anteisoheptadecanoyllipoteichoic acid (n=24), linked, D-alanine substituted + 0.00858713 Stearoylcardiolipin (B. subtilis) + 0.00858713 Isoheptadecanoylcardiolipin (B. subtilis) + 0.00858713 Anteisoheptadecanoylcardiolipin (B. subtilis) + Protein biosynthesis + DNA replication + RNA transcription + 0.0261242 CTP + 0.00793966 Cu2+ + 0.056954 L-Cysteine + 0.012899 dATP + 0.0139739 dCTP + 0.0139739 dGTP + 0.012899 TTP + 0.00793966 FAD + 0.00793966 Fe2+ + 0.00793966 fe3 + 0.261005 L-Glutamine + 0.261005 L-Glutamate + 0.409331 Glycine + 0.00793966 GSH + 0.0424026 GTP + 41.257 H+ + 0.0819482 L-Histidine + 0.270429 L-Isoleucine + 0.00793966 K+ + 0.34746 L-Leucine + 0.323695 L-Lysine + 0.113498 L-Methionine + 0.00793966 Mg + 0.00793966 Mn2+ + 0.00793966 Menaquinone 8 + 0.00793966 NAD + 0.00793966 NADP + 0.00858713 phosphatidylethanolamine dioctadecanoyl + 0.00858713 Phosphatidylglycerol dioctadecanoyl + 0.176189 L-Phenylalanine + 0.00793966 Heme + 0.161028 L-Proline + 0.00793966 Putrescine + 0.00793966 Pyridoxal phosphate + 0.00793966 Ubiquinone-8 + 0.00793966 Riboflavin + 0.216753 L-Serine + 0.00793966 Siroheme + 0.00793966 Sulfate + 0.00793966 Spermidine + 0.00180606 tcam + 0.00793966 Tetrahydrofolate + 0.00793966 TPP + 0.186842 L-Threonine + 0.0544956 L-Tryptophan + 0.11104 L-Tyrosine + 0.00180606 Bactoprenyl diphosphate + 0.0282247 UTP + 0.307716 L-Valine + 0.00793966 Zn2+ => 41.257 ADP + 0.00793966 apo-ACP + 0.00793966 Cobinamide + Biomass + 0.00722423 Peptidoglycan polymer (n-1 subunits) + 0.00793966 Dimethylbenzimidazole + 45.354 H2O + 41.2491 Phosphate + 0.184892 PPi in the cytosol. GramPositiveBiomass auto biomass, no gene assigned.
- Peptidoglycan polymer (n-1 subunits) + Undecaprenyl-diphospho-N-acetylmuramoyl--N-acetylglucosamine-L-ala-D-glu-meso-2-6-diaminopimeloyl-D-ala-D-ala <=> Peptidoglycan polymer (n subunits) + Bactoprenyl diphosphate in the cytosol. Peptidoglycan subunit synthesis, encoded by EP10_13710 and EP10_13295.
- Peptidoglycan polymer (n-1 subunits) + Prenol-45n teichoic acid-glucose substituted => glycerol teichoic acid (n=45), linked, glucose substituted + H+ + Undecaprenylphosphate in the cytosol. Teichoic acid (glucose substituted) export (EC 3.6.3.40), no gene assigned.
- UDP-N-acetylglucosamine + Undecaprenylphosphate <=> UMP + Undecaprenyl diphospho N-acetyl-glucosamine in the cytosol. UDP-N-acetyl-D-glucosamine:undecaprenyl-phosphate N-acetyl-D-glucosamine phosphotransferase (EC 2.7.8.33), encoded by EP10_15505.
- UDP-N-acetyl-D-mannosamine + Undecaprenyl diphospho N-acetyl-glucosamine => N-Acetyl-beta-D-mannosaminyl-1,4-N-acetyl-D- glucosaminyldiphosphoundecaprenol + UDP in the cytosol. UDP-N-acetyl-D-mannosamine:N-acetyl-beta-D-glucosaminyldiphosphoundecaprenol beta-1,4-N-acetylmannosaminyltransferase (EC 2.4.1.187), no gene assigned.
- 45 CDPglycerol + N-Acetyl-beta-D-mannosaminyl-1,4-N-acetyl-D- glucosaminyldiphosphoundecaprenol => 45 CMP + 45 H+ + Prenol-45n teichoic acid in the cytosol. CDP-glycerol:poly(glycerophosphate) glycerophosphotransferase (EC 2.7.8.12), no gene assigned.
- 45 D-Alanine + 45 ATP + Prenol-45n teichoic acid => 45 AMP + Prenol-45n teichoic acid-alanine substituted + 90 H+ + 45 PPi in the cytosol. D-alanine-poly(phosphoribitol) ligase (EC 6.1.1.13), no gene assigned.
- Prenol-45n teichoic acid-alanine substituted + Peptidoglycan polymer (n-1 subunits) => glycerol teichoic acid (n=45), linked, D-ala substituted + H+ + Undecaprenylphosphate in the cytosol. Teichoic acid (D-alanine substituted) export (EC 3.6.3.40), no gene assigned.
- Prenol-45n teichoic acid + 45 UDP-glucose => Prenol-45n teichoic acid-glucose substituted + 45 UDP in the cytosol. Poly(glycerol-phosphate) alpha-glucosyltransferase (EC 2.4.1.52), no gene assigned.
- Peptidoglycan polymer (n-1 subunits) + Prenol-45n teichoic acid => glycerol teichoic acid (n=45), linked, unsubstituted + H+ + Undecaprenylphosphate in the cytosol. Teichoic acid (unsubstituted) export (EC 3.6.3.40), no gene assigned.
- Gly-Met + H2O <=> Glycine + L-Methionine in the cytosol. RXN0-6974.c (EC 3.4.13.18), encoded by (EP10_11655 and EP10_11005 and KFX32710.1 and KFX32829.1) or EP10_06835.
- Gly-Phe + H2O <=> Glycine + L-Phenylalanine in the cytosol. Gly-Phe aminopeptidase (EC 3.4.11.2), encoded by (KFX32710.1 and EP10_11655 and KFX32829.1 and EP10_11005) or EP10_06835.
- Gly-Tyr + H2O <=> Glycine + L-Tyrosine in the cytosol. Gly-Try aminopeptidase (EC 3.4.11.2), encoded by (KFX32710.1 and EP10_11655 and EP10_11005 and KFX32829.1) or EP10_06835.
- Gly-Gln + H2O <=> L-Glutamine + Glycine in the cytosol. RXN0-6983.c (EC 3.4.13.18), encoded by (KFX32710.1 and EP10_11655 and EP10_11005 and KFX32829.1) or EP10_06835.
- 2 ATP + 2 L-Glutamine + H2O + Hydrogenobyrinate <=> 2 ADP + 2 L-Glutamate + H+ + Hydrogenobyrinate diamide + PPi in the cytosol. Hydrogenobyrinate  <=> Hydrogenobyrinate a,c diamide, encoded by KFX31136.1 and KFX32858.1.
- 10-Formyltetrahydrofolate + ATP + L-Glutamate => 10-Formyl-THF-L-glutamate + ADP + H+ + Phosphate in the cytosol. 10-Formyltetrahydrofolate:L-glutamate ligase (ADP-forming) (EC 6.3.2.17, 6.3.2.12), encoded by EP10_09475 and KFX33279.1.
- gly-glu-L + H2O <=> L-Glutamate + Glycine in the cytosol. methionyl aminopeptidase, encoded by (EP10_11655 and KFX32829.1 and KFX32710.1 and EP10_11005) or EP10_06835.
- 4-Hydroxy-L-glutamate + 2-Oxoglutarate <=> 4-Hydroxy-2-oxoglutarate + L-Glutamate in the cytosol. 4-Hydroxy-L-glutamate:2-oxoglutarate aminotransferase (EC 2.6.1.23), encoded by KFX34161.1 and EP10_07505.
- L-3-Cyanoalanine + L-Glutamate + H+ => CO2 + gamma-Glutamyl-3-aminopropiononitrile + H2O in the cytosol. gamma-glutamyltranspeptidase family protein (EC 2.3.2.2), encoded by EP10_02340.
- ATP + L-Glutamate + H+ <=> ADP + L-Glutamyl 1-phosphate in the cytosol. ATP:L-glutamate 1-phosphotransferase (EC 2.7.2.13), encoded by EP10_12955 and KFX32303.1.
- Gly-Cys + H2O <=> L-Cysteine + Glycine in the cytosol. Gly-Cys aminopeptidase (EC 3.4.11.2), encoded by (KFX32710.1 and EP10_11655 and EP10_11005 and KFX32829.1) or EP10_06835.
- ATP + L-Cysteine + 1-deoxy-D-xylulose5-phosphate + L-Tyrosine => 4-Hydroxy-benzylalcohol + 4-Methyl-5--2-phosphoethyl-thiazole + L-Alanine + AMP + CO2 + H2O + 2 H+ + PPi in the cytosol. thiazole phosphate synthesis, encoded by KFX31779.1 and EP10_04255 and EP10_01640 and KFX31780.1 and KFX36269.1 and KFX35525.1 and EP10_08025 and EP10_04260 and KFX33244.1 and EP10_04265 and EP10_09300.
- Cystathionine + H+ + Succinate <=> L-Cysteine + O-Succinyl-L-homoserine in the cytosol. R02508 (EC 2.5.1.48), encoded by KFX35062.1 and KFX36246.1 and KFX35063.1 and EP10_04835.
- Gly-Leu + H2O <=> Glycine + L-Leucine in the cytosol. Gly-Leu aminopeptidase (EC 3.4.11.2), encoded by (KFX32710.1 and EP10_11655 and EP10_11005 and KFX32829.1) or EP10_06835.
- [Glu(-Cys)]n-Gly + GSH <=> [Glu(-Cys)]n+1-Gly + Glycine in the cytosol. Glutathione:poly(4-glutamyl-cysteinyl)glycine 4-glutamylcysteinyltransferase (EC 2.3.2.15), encoded by KFX36088.1.
- Glycodeoxycholate + H2O <=> Deoxycholate + Glycine in the cytosol. Glycodeoxycholate amidohydrolase (EC 3.5.1.24), encoded by EP10_18755 and EP10_08820 and KFX36047.1 and EP10_11585 and EP10_15430 and KFX30882.1 and EP10_02120 and KFX31431.1 and KFX32696.1 and EP10_15435.
- Taurodeoxycholate + H2O <=> Deoxycholate + Taurine in the cytosol. Taurodeoxycholate amidohydrolase (EC 3.5.1.24), encoded by EP10_18755 and EP10_08820 and KFX36047.1 and EP10_11585 and EP10_15430 and KFX30882.1 and EP10_02120 and KFX31431.1 and KFX32696.1 and EP10_15435.
- FMNH2 + O2 + Taurine => Aminoacetaldehyde + FMN + H2O + H+ + Sulfite in the cytosol. RXN0-6973.c (EC 1.14.14.5), encoded by EP10_09730 and EP10_02815 and KFX35743.1 and KFX33327.1.
- Aminoacetaldehyde + H2O + NAD => Glycine + 2 H+ + NADH in the cytosol. aldehyde dehydrogenase (aminoacetaldehyde, NAD), encoded by KFX35753.1 and EP10_03375 and KFX31007.1 and EP10_02870 and KFX31370.1 and KFX34696.1 and KFX35669.1 and EP10_18170.
- gly-asn-L + H2O <=> L-Asparagine + Glycine in the cytosol. methionyl aminopeptidase, encoded by (EP10_11655 and KFX32829.1 and KFX32710.1 and EP10_11005) or EP10_06835.
- 2'-Hydroxybiphenyl-2-sulfinate + H2O <=> 2-Biphenylol + Sulfite in the cytosol. 2'-hydroxybiphenyl-2-sulfinate sulfohydrolase (EC 3.13.1.3), encoded by KFX35351.1.
- D-Glutamyl-peptide + L-Glutamine <=> 5-L-Glutamyl-D-glutamyl-peptide + NH3 in the cytosol. L-Glutamine:D-glutamyl-peptide 5-glutamyltransferase (EC 2.3.2.1), encoded by EP10_09860.
- H2O + L-Histidinol + 2 NAD <=> 3 H+ + L-Histidine + 2 NADH in the cytosol. L-Histidinol:NAD+ oxidoreductase (EC 1.1.1.23), encoded by EP10_13055 and KFX32322.1.
- RCHO + H2O + O2 <=> Carboxylic acid + H2O2 + H+ in the cytosol. Aldehyde:oxygen oxidoreductase (EC 1.2.3.1), encoded by KFX35663.1.
- Acyl-CoA + H2O <=> CoA + Carboxylic acid + 2 H+ in the cytosol. Acyl-CoA hydrolase (EC 3.1.2.20, 3.1.2.19, 3.1.2.18), encoded by KFX36420.1 and EP10_01450.
- Amide + H2O <=> Carboxylic acid + NH3 in the cytosol. rxn07056 (EC 3.5.1.5, 3.5.1.3, 3.5.1.30, 3.5.1.4, 3.5.1.42, 3.5.1.29, 3.5.1.38, 3.5.1.43, 3.5.1.20, 3.5.1.19, 3.5.1.2, 3.5.1.35, 3.5.1.12, 3.5.1.1, 3.5.1.6, 3.5.1.44), encoded by KFX31611.1.
- S-Adenosyl-L-methionine + Dethiobiotin + S => BIOT + 5'-Deoxyadenosine + H+ + L-Methionine in the cytosol. Biotin synthase (EC 2.8.1.6), encoded by EP10_08530 and KFX33685.1.
- ATP + BIOT + Apo-[propionyl-CoA-carboxylase (ATP-hydrolysing)] <=> AMP + Holo-[propionyl-CoA-carboxylase (ATP-hydrolysing)] + H+ + PPi in the cytosol. Biotin:apo-[propionyl-CoA:carbon-dioxide ligase (ADP-forming)] (EC 6.3.4.10), encoded by KFX33665.1.
- ATP + CoA + fa6 => AMP + fa6coa + PPi in the cytosol. FACOAL160(ISO) (EC 6.2.1.3), encoded by EP10_18120 and EP10_08370 and EP10_17465 and EP10_16615 and EP10_16610 and EP10_09785 and EP10_02005 and EP10_07685.
- fa6coa + 1-isohexadecanoyl-sn-glycerol 3-phosphate => CoA + 1,2-diisohexadecanoyl-sn-glycerol 3-phosphate + H+ in the cytosol. isohexadecanoyl-1-acylglycerol-3-phosphate O-acyltransferase (EC 2.3.1.51), encoded by EP10_12215.
- 1,2-diisohexadecanoyl-sn-glycerol 3-phosphate + CTP <=> CDP-1,2-diisohexadecanoylglycerol + H+ + PPi in the cytosol. isohexadecanoyl-phosphatidate cytidylyltransferase (EC 2.7.7.41), encoded by KFX31150.1 and EP10_17135.
- CDP-1,2-diisohexadecanoylglycerol + L-Serine => CMP + Diisohexadecanoylphosphatidylserine + 2 H+ in the cytosol. isohexadecanoyl-CDPdiacylglycerol-serine O-phosphatidyltransferase (EC 2.7.8.8), encoded by EP10_06680.
- Diisohexadecanoylphosphatidylserine + 2 H+ <=> CO2 + Diisohexadecanoylphosphatidylethanolamine in the cytosol. isohexadecanoyl-phosphatidylserine decarboxylase (EC 4.1.1.65), encoded by KFX34403.1 and EP10_06675.
- CDP-1,2-diisohexadecanoylglycerol + Glycerol-3-phosphate <=> CMP + Diisohexadecanoylphosphatidylglycerophosphate in the cytosol. isohexadecanoyl-CDPdiacylglycerol:sn-glycerol-3-phosphate 3-phosphatidyltransferase (EC 2.7.8.5), encoded by EP10_17355 and KFX31191.1.
- ATP + 1,2-Diisohexadecanoyl-sn-glycerol <=> ADP + 1,2-diisohexadecanoyl-sn-glycerol 3-phosphate in the cytosol. isohexadecanoyl-Diacylglycerol kinase (EC 2.7.1.107), encoded by EP10_05435 and KFX34880.1.
- fa6coa + Glycerol-3-phosphate => CoA + 1-isohexadecanoyl-sn-glycerol 3-phosphate in the cytosol. isohexadecanoyl-glycerol-3-phosphate O-acyltransferase (EC 2.3.1.15), encoded by KFX32880.1 or (EP10_16800 and EP10_11305).
- CoA + 14-methyl-pentadecanoyl-ACP + 2 H+ <=> ACP + fa6coa in the cytosol. 14-methyl-pentadecanoyl-ACP:[acyl-carrier-protein] transferase (EC 2.3.1.0), encoded by EP10_16805.
- CoA + Myristoyl-ACP <=> ACP + Myristoyl-CoA in the cytosol. [Acyl-carrier-protein] acetyltransferase, encoded by EP10_16805.
- CoA + Octodecanoyl-ACP + H+ <=> ACP + strcoa in the cytosol. stearyl-ACP:[acyl-carrier-protein] transferase (EC 2.3.1.3), encoded by EP10_16805.
- CoA + 13-methyl-tetra-decanoyl-ACP + 2 H+ <=> ACP + fa3coa in the cytosol. 13-methyl-tetra-decanoyl-ACP:[acyl-carrier-protein] transferase (EC 2.3.1.0), encoded by EP10_16805.
- 2-Methylbutyryl-CoA + ACP <=> CoA + 2-methylbutyryl-ACP + H+ in the cytosol. 2-methylbutanoyl-CoA:[acyl-carrier-protein] transferase (EC 2.3.1.0), encoded by EP10_16805.
- 2-methylbutyryl-ACP + Malonyl-acyl-carrierprotein- => ACP + CO2 + 4-methyl-3-oxo-hexanoyl-ACP in the cytosol. 4-methyl-3-oxo-hexanoyl-ACP:malonyl-[acyl-carrier-protein] C-acyltransferase (decarboxylating) (EC 2.3.1.0), encoded by EP10_03495 and EP10_03500.
- ACP + Isobutyryl-CoA <=> CoA + isobutyryl-ACP + H+ in the cytosol. 2-methylpropionyl-CoA:[acyl-carrier-protein] transferase (EC 2.3.1.0), encoded by EP10_16805.
- isobutyryl-ACP + Malonyl-acyl-carrierprotein- => ACP + CO2 + 4-methyl-3-oxo-pentanoyl-ACP in the cytosol. 2-methylpropionyl-ACP:malonyl-[acyl-carrier-protein] C-acyltransferase (decarboxylating) (EC 2.3.1.0), encoded by EP10_03495 and EP10_03500.
- CoA + 14-methyl-hexa-decanoyl-ACP + 2 H+ <=> ACP + fa12coa in the cytosol. 14-methyl-hexa-decanoyl-ACP:[acyl-carrier-protein] transferase (EC 2.3.1.0), encoded by EP10_16805.
- CoA + 12-methyl-tetra-decanoyl-ACP + 2 H+ <=> ACP + fa4coa in the cytosol. 12-methyl-tetra-decanoyl-ACP:[acyl-carrier-protein] transferase (EC 2.3.1.0), encoded by EP10_16805.
- CoA + 12-methyl-tridecanoyl-ACP + 2 H+ <=> ACP + fa1coa in the cytosol. 12-methyl-tridecanoyl-ACP:[acyl-carrier-protein] transferase (EC 2.3.1.0), encoded by EP10_16805.
- CoA + 15-methyl-hexa-decanoyl-ACP + 2 H+ <=> ACP + fa11coa in the cytosol. 15-methyl-hexa-decanoyl-ACP:[acyl-carrier-protein] transferase (EC 2.3.1.0), encoded by EP10_16805.
- ACP + Isovaleryl-CoA <=> CoA + isovaleryl-ACP + H+ in the cytosol. 3-methylbutanoyl-CoA:[acyl-carrier-protein] transferase (EC 2.3.1.0), encoded by EP10_16805.
- isovaleryl-ACP + Malonyl-acyl-carrierprotein- => ACP + CO2 + 5-methyl-3-oxo-hexanoyl-ACP in the cytosol. 3-methylbutanoyl-ACP:malonyl-[acyl-carrier-protein] C-acyltransferase (decarboxylating) (EC 2.3.1.0), encoded by EP10_03495 and EP10_03500.
- 5-methyl-3-oxo-hexanoyl-ACP + H+ + NADPH <=> 5-methyl-3-hydroxy-hexanoyl-ACP + NADP in the cytosol. 5-methyl-3-oxo-hexanoyl-ACP:NADP+ oxidoreductase (EC 1.1.1.0), encoded by EP10_07365 and EP10_14110 and EP10_18140 and EP10_15705 and EP10_16810.
- 5-methyl-3-hydroxy-hexanoyl-ACP => 5-methyl-trans-hex-2-enoyl-ACP + H2O in the cytosol. 5-methyl-3-hydroxy-hexanoyl-ACP hydro-lyase (EC 4.2.1.0), no gene assigned.
- 5-methyl-trans-hex-2-enoyl-ACP + H+ + NADPH => 5-methyl-hexanoyl-ACP + NADP in the cytosol. 5-methyl-trans-hex-2-enoyl-ACP:NADP+ oxidoreductase (A-specific) (EC 1.3.1.0), encoded by EP10_05220.
- 5-methyl-hexanoyl-ACP + Malonyl-acyl-carrierprotein- => ACP + CO2 + 7-methyl-3-oxo-octanoyl-ACP in the cytosol. 5-methyl-hexanoyl-ACP:malonyl-[acyl-carrier-protein] C-acyltransferase (decarboxylating) (EC 2.3.1.0), encoded by EP10_03495 and EP10_03500.
- 7-methyl-3-oxo-octanoyl-ACP + H+ + NADPH <=> 7-methyl-3-hydroxy-octanoyl-ACP + NADP in the cytosol. 7-methyl-3-oxo-octanoyl-ACP:NADP+ oxidoreductase (EC 1.1.1.0), encoded by EP10_15705 and EP10_18140 and EP10_14110 and EP10_07365 and EP10_16810.
- 7-methyl-3-hydroxy-octanoyl-ACP => 7-methyl-trans-oct-2-enoyl-ACP + H2O in the cytosol. 7-methyl-3-hydroxy-octanoyl-ACP hydro-lyase (EC 4.2.1.0), no gene assigned.
- 7-methyl-trans-oct-2-enoyl-ACP + H+ + NADH => 7-methyl-octanoyl-ACP + NAD in the cytosol. 7-methyl-trans-oct-2-enoyl-ACP:NAD+ oxidoreductase (A-specific) (EC 1.3.1.0), encoded by EP10_04970.
- 7-methyl-octanoyl-ACP + Malonyl-acyl-carrierprotein- => ACP + CO2 + 9-methyl-3-oxo-decanoyl-ACP in the cytosol. 7-methyl-octanoyl-ACP:malonyl-[acyl-carrier-protein] C-acyltransferase (decarboxylating) (EC 2.3.1.0), encoded by EP10_03495 and EP10_03500.
- 9-methyl-3-oxo-decanoyl-ACP + H+ + NADPH <=> 9-methyl-3-hydroxy-decanoyl-ACP + NADP in the cytosol. 9-methyl-3-oxo-decanoyl-ACP:NADP+ oxidoreductase (EC 1.1.1.0), encoded by EP10_15705 and EP10_18140 and EP10_14110 and EP10_07365 and EP10_16810.
- 9-methyl-3-hydroxy-decanoyl-ACP => 9-methyl-trans-dec-2-enoyl-ACP + H2O in the cytosol. 9-methyl-3-hydroxy-decanoyl-ACP hydro-lyase (EC 4.2.1.0), no gene assigned.
- 9-methyl-trans-dec-2-enoyl-ACP + H+ + NADH => 9-methyl-decanoyl-ACP + NAD in the cytosol. 9-methyl-trans-dec-2-enoyl-ACP:NAD+ oxidoreductase (A-specific) (EC 1.3.1.0), encoded by EP10_04970.
- 9-methyl-decanoyl-ACP + Malonyl-acyl-carrierprotein- => ACP + CO2 + 11-methyl-3-oxo-dodecanoyl-ACP in the cytosol. 9-methyl-decanoyl-ACP:malonyl-[acyl-carrier-protein] C-acyltransferase (decarboxylating) (EC 2.3.1.0), encoded by EP10_03495 and EP10_03500.
- 11-methyl-3-oxo-dodecanoyl-ACP + H+ + NADPH <=> 11-methyl-3-hydroxy-dodecanoyl-ACP + NADP in the cytosol. 11-methyl-3-oxo-dodecanoyl-ACP:NADP+ oxidoreductase (EC 1.1.1.0), encoded by EP10_07365 and EP10_14110 and EP10_18140 and EP10_15705 and EP10_16810.
- 11-methyl-3-hydroxy-dodecanoyl-ACP => 11-methyl-trans-dodec-2-enoyl-ACP + H2O in the cytosol. 11-methyl-3-hydroxy-dodecanoyl-ACP hydro-lyase (EC 4.2.1.0), no gene assigned.
- 11-methyl-trans-dodec-2-enoyl-ACP + H+ + NADH => 11-methyl-dodecanoyl-ACP + NAD in the cytosol. 11-methyl-trans-dodec-2-enoyl-ACP:NAD+ oxidoreductase (A-specific) (EC 1.3.1.0), encoded by EP10_04970.
- 11-methyl-dodecanoyl-ACP + Malonyl-acyl-carrierprotein- => ACP + CO2 + 13-methyl-3-oxo-tetra-decanoyl-ACP in the cytosol. 11-methyl-dodecanoyl-ACP:malonyl-[acyl-carrier-protein] C-acyltransferase (decarboxylating) (EC 2.3.1.0), encoded by EP10_03495 and EP10_03500.
- 13-methyl-3-oxo-tetra-decanoyl-ACP + H+ + NADPH <=> 13-methyl-3-hydroxy-tetra-decanoyl-ACP + NADP in the cytosol. 13-methyl-3-oxo-tetra-decanoyl-ACP:NADP+ oxidoreductase (EC 1.1.1.0), encoded by EP10_07365 and EP10_14110 and EP10_18140 and EP10_15705 and EP10_16810.
- 13-methyl-3-hydroxy-tetra-decanoyl-ACP => 13-methyl-trans-tetra-dec-2-enoyl-ACP + H2O in the cytosol. 13-methyl-3-hydroxy-tetra-decanoyl-ACP hydro-lyase (EC 4.2.1.0), no gene assigned.
- 13-methyl-trans-tetra-dec-2-enoyl-ACP + H+ + NADH => 13-methyl-tetra-decanoyl-ACP + NAD in the cytosol. 13-methyl-trans-tetra-dec-2-enoyl-ACP:NAD+ oxidoreductase (A-specific) (EC 1.3.1.0), encoded by EP10_04970.
- 13-methyl-tetra-decanoyl-ACP + Malonyl-acyl-carrierprotein- => ACP + CO2 + 15-methyl-3-oxo-hexa-decanoyl-ACP in the cytosol. 13-methyl-tetra-decanoyl-ACP:malonyl-[acyl-carrier-protein] C-acyltransferase (decarboxylating) (EC 2.3.1.0), encoded by EP10_03495 and EP10_03500.
- 15-methyl-3-oxo-hexa-decanoyl-ACP + H+ + NADPH <=> 15-methyl-3-hydroxy-hexa-decanoyl-ACP + NADP in the cytosol. 15-methyl-3-oxo-hexa-decanoyl-ACP:NADP+ oxidoreductase (EC 1.1.1.0), encoded by EP10_15705 and EP10_14110 and EP10_18140 and EP10_07365 and EP10_16810.
- 15-methyl-3-hydroxy-hexa-decanoyl-ACP => 15-methyl-trans-hexa-dec-2-enoyl-ACP + H2O in the cytosol. 15-methyl-3-hydroxy-hexa-decanoyl-ACP hydro-lyase (EC 4.2.1.0), no gene assigned.
- 15-methyl-trans-hexa-dec-2-enoyl-ACP + H+ + NADPH => 15-methyl-hexa-decanoyl-ACP + NADP in the cytosol. 15-methyl-trans-hexa-dec-2-enoyl-ACP:NADP+ oxidoreductase (A-specific) (EC 1.3.1.0), encoded by EP10_05220.
- 15-methyl-trans-hexa-dec-2-enoyl-ACP + H+ + NADH => 15-methyl-hexa-decanoyl-ACP + NAD in the cytosol. 15-methyl-trans-hexa-dec-2-enoyl-ACP:NAD+ oxidoreductase (A-specific) (EC 1.3.1.0), encoded by EP10_04970.
- 13-methyl-trans-tetra-dec-2-enoyl-ACP + H+ + NADPH => 13-methyl-tetra-decanoyl-ACP + NADP in the cytosol. 13-methyl-trans-tetra-dec-2-enoyl-ACP:NADP+ oxidoreductase (A-specific) (EC 1.3.1.0), encoded by EP10_05220.
- 11-methyl-trans-dodec-2-enoyl-ACP + H+ + NADPH => 11-methyl-dodecanoyl-ACP + NADP in the cytosol. 11-methyl-trans-dodec-2-enoyl-ACP:NADP+ oxidoreductase (A-specific) (EC 1.3.1.0), encoded by EP10_05220.
- 9-methyl-trans-dec-2-enoyl-ACP + H+ + NADPH => 9-methyl-decanoyl-ACP + NADP in the cytosol. 9-methyl-trans-dec-2-enoyl-ACP:NADP+ oxidoreductase (A-specific) (EC 1.3.1.0), encoded by EP10_05220.
- 7-methyl-trans-oct-2-enoyl-ACP + H+ + NADPH => 7-methyl-octanoyl-ACP + NADP in the cytosol. 7-methyl-trans-oct-2-enoyl-ACP:NADP+ oxidoreductase (A-specific) (EC 1.3.1.0), encoded by EP10_05220.
- 5-methyl-trans-hex-2-enoyl-ACP + H+ + NADH => 5-methyl-hexanoyl-ACP + NAD in the cytosol. 5-methyl-trans-hex-2-enoyl-ACP:NAD+ oxidoreductase (A-specific) (EC 1.3.1.0), encoded by EP10_04970.
- fa11coa + Glycerol-3-phosphate => CoA + 1-isoheptadecanoyl-sn-glycerol 3-phosphate in the cytosol. isoheptadecanoyl-glycerol-3-phosphate O-acyltransferase (EC 2.3.1.15), encoded by KFX32880.1 or (EP10_16800 and EP10_11305).
- fa11coa + 1-isoheptadecanoyl-sn-glycerol 3-phosphate => CoA + 1,2-diisoheptadecanoyl-sn-glycerol 3-phosphate + H+ in the cytosol. isoheptadecanoyl-1-acylglycerol-3-phosphate O-acyltransferase (EC 2.3.1.51), encoded by EP10_12215.
- ATP + 1,2-Diisoheptadecanoyl-sn-glycerol <=> ADP + 1,2-diisoheptadecanoyl-sn-glycerol 3-phosphate in the cytosol. isoheptadecanoyl-Diacylglycerol kinase (EC 2.7.1.107), encoded by KFX34880.1 and EP10_05435.
- 1,2-diisoheptadecanoyl-sn-glycerol 3-phosphate + CTP <=> CDP-1,2-diisoheptadecanoylglycerol + H+ + PPi in the cytosol. isoheptadecanoyl-phosphatidate cytidylyltransferase (EC 2.7.7.41), encoded by KFX31150.1 and EP10_17135.
- CDP-1,2-diisoheptadecanoylglycerol + L-Serine => CMP + Diisoheptadecanoylphosphatidylserine + 2 H+ in the cytosol. isoheptadecanoyl-CDPdiacylglycerol-serine O-phosphatidyltransferase (EC 2.7.8.8), encoded by EP10_06680.
- Diisoheptadecanoylphosphatidylserine + 2 H+ <=> CO2 + Diisoheptadecanoylphosphatidylethanolamine in the cytosol. isoheptadecanoyl-phosphatidylserine decarboxylase (EC 4.1.1.65), encoded by KFX34403.1 and EP10_06675.
- CDP-1,2-diisoheptadecanoylglycerol + Glycerol-3-phosphate <=> CMP + Diisoheptadecanoylphosphatidylglycerophosphate in the cytosol. isoheptadecanoyl-CDPdiacylglycerol:sn-glycerol-3-phosphate 3-phosphatidyltransferase (EC 2.7.8.5), encoded by EP10_17355 and KFX31191.1.
- Diisoheptadecanoylphosphatidylglycerophosphate + H2O => Diisoheptadecanoylphosphatidylglycerol + H+ + Phosphate in the cytosol. isoheptadecanoyl-Phosphatidylglycerophosphate phosphohydrolase (EC 3.1.3.27), no gene assigned.
- 2 Diisoheptadecanoylphosphatidylglycerol <=> Isoheptadecanoylcardiolipin (B. subtilis) + Glycerol in the cytosol. isoheptadecanoyl-cardiolipin synthase, encoded by EP10_13740 and KFX35100.1 and KFX31818.1 and EP10_05060.
- 2 Phosphatidylglycerol dioctadecanoyl <=> Stearoylcardiolipin (B. subtilis) + Glycerol in the cytosol. stearoyl-cardiolipin synthase, encoded by EP10_13740 and KFX35100.1 and KFX31818.1 and EP10_05060.
- 2 Dianteisoheptadecanoylphosphatidylglycerol <=> Anteisoheptadecanoylcardiolipin (B. subtilis) + Glycerol in the cytosol. anteisoheptadecanoyl-cardiolipin synthase, encoded by EP10_05060 and EP10_13740 and KFX35100.1 and KFX31818.1.
- 2 Phosphatidylglycerol ditetradecanoyl <=> Myristoylcardiolipin (B. subtilis) + Glycerol in the cytosol. myristoyl-cardiolipin synthase, encoded by EP10_13740 and KFX35100.1 and KFX31818.1 and EP10_05060.
- 2 Diisohexadecanoylphosphatidylglycerol <=> Isohexadecanoylcardiolipin (B. subtilis) + Glycerol in the cytosol. isohexadecanoyl-cardiolipin synthase, encoded by EP10_13740 and KFX35100.1 and KFX31818.1 and EP10_05060.
- 2 Diisopentadecanoylphosphatidylglycerol <=> Isopentadecanoylcardiolipin (B. subtilis) + Glycerol in the cytosol. isopentadecanoyl-cardiolipin synthase, encoded by EP10_13740 and KFX35100.1 and KFX31818.1 and EP10_05060.
- 2 Phosphatidylglycerol dihexadecanoyl <=> Palmitoylcardiolipin (B. subtilis) + Glycerol in the cytosol. palmitoyl-cardiolipin synthase, encoded by EP10_05060 and KFX35100.1 and EP10_13740 and KFX31818.1.
- 2 Diisotetradecanoylphosphatidylglycerol <=> Isotetradecanoylcardiolipin (B. subtilis) + Glycerol in the cytosol. isotetradecanoyl-cardiolipin synthase, encoded by EP10_13740 and KFX35100.1 and KFX31818.1 and EP10_05060.
- 2 Dianteisopentadecanoylphosphatidylglycerol <=> Anteisopentadecanoylcardiolipin (B. subtilis) + Glycerol in the cytosol. anteisopentadecanoyl-cardiolipin synthase, encoded by EP10_13740 and KFX35100.1 and KFX31818.1 and EP10_05060.